Mycotoxin biosynthesis in Penicillium polonicum

Class: Mycotoxin biosynthesis

Member: Highly reducing polyketide synthase verA, gene verA, UniProt A0A1V6NYI6, EC 2.3.1.-
  Cofactors: pantetheine 4'-phosphate
  Function: Highly reducing polyketide synthase (HR-PKS); part of the gene cluster that mediates the biosynthesis of the neurotoxin verrucosidin, a methylated alpha-pyrone polyketide that inhibits oxidative phosphorylation in mitochondria and thereby causes neurological diseases (PubMed:34093475). The carbon backbone of verrucosidin is synthesized by the HR-PKS verA, and further modified by the other verrucodidin cluster enzymes (Probable).
  Evidence for the pathway: experimental (PMID:34093475)
Member: Methyltransferase verB, gene verB, UniProt A0A1V6NVX3, EC 2.1.1.-
  Function: Methyltransferase; part of the gene cluster that mediates the biosynthesis of the neurotoxin verrucosidin, a methylated alpha-pyrone polyketide that inhibits oxidative phosphorylation in mitochondria and thereby causes neurological diseases (PubMed:34093475). The carbon backbone of verrucosidin is synthesized by the HR-PKS verA, and further modified by the other verrucodidin cluster enzymes (Probable).
  Evidence for the pathway: curator inference (PMID:34093475)
Member: FAD-dependent monooxygenase verC1, gene verC1, UniProt A0A1V6NWP3, EC 1.-.-.-
  Location: Membrane; Multi-pass membrane protein
  Function: FAD-dependent monooxygenase; part of the gene cluster that mediates the biosynthesis of the neurotoxin verrucosidin, a methylated alpha-pyrone polyketide that inhibits oxidative phosphorylation in mitochondria and thereby causes neurological diseases (PubMed:34093475). The carbon backbone of verrucosidin is synthesized by the HR-PKS verA, and further modified by the other verrucodidin cluster enzymes (Probable).
  Evidence for the pathway: curator inference (PMID:34093475)
Member: FAD-dependent monooxygenase verC2, gene verC2, UniProt A0A1V6NZ11, EC 1.-.-.-
  Cofactors: FAD
  Location: Membrane; Single-pass membrane protein
  Function: FAD-dependent monooxygenase; part of the gene cluster that mediates the biosynthesis of the neurotoxin verrucosidin, a methylated alpha-pyrone polyketide that inhibits oxidative phosphorylation in mitochondria and thereby causes neurological diseases (PubMed:34093475). The carbon backbone of verrucosidin is synthesized by the HR-PKS verA, and further modified by the other verrucodidin cluster enzymes (Probable).
  Evidence for the pathway: curator inference (PMID:34093475)
Member: Acyl-CoA N-acyltransferase verG, gene verG, UniProt A0A1V6NXN7, EC 2.3.1.-
  Function: Acyl-CoA N-acyltransferase; part of the gene cluster that mediates the biosynthesis of the neurotoxin verrucosidin, a methylated alpha-pyrone polyketide that inhibits oxidative phosphorylation in mitochondria and thereby causes neurological diseases (PubMed:34093475). The carbon backbone of verrucosidin is synthesized by the HR-PKS verA, and further modified by the other verrucodidin cluster enzymes (Probable).
  Evidence for the pathway: curator inference (PMID:34093475)
Member: Cytochrome P450 monooxygenase verH, gene verH, UniProt A0A1V6NWJ0, EC 1.-.-.-
  Cofactors: heme
  Location: Membrane; Single-pass membrane protein
  Function: Cytochrome P450 monooxygenase; part of the gene cluster that mediates the biosynthesis of the neurotoxin verrucosidin, a methylated alpha-pyrone polyketide that inhibits oxidative phosphorylation in mitochondria and thereby causes neurological diseases (PubMed:34093475). The carbon backbone of verrucosidin is synthesized by the HR-PKS verA, and further modified by the other verrucodidin cluster enzymes (Probable).
  Evidence for the pathway: curator inference (PMID:34093475)
Member: Terpene cyclase verU1, gene verU1, UniProt A0A1V6NYL5, EC 5.4.99.-
  Location: Membrane; Multi-pass membrane protein
  Function: Terpene cyclase; part of the gene cluster that mediates the biosynthesis of the neurotoxin verrucosidin, a methylated alpha-pyrone polyketide that inhibits oxidative phosphorylation in mitochondria and thereby causes neurological diseases (PubMed:34093475). The carbon backbone of verrucosidin is synthesized by the HR-PKS verA, and further modified by the other verrucodidin cluster enzymes (Probable).
  Evidence for the pathway: curator inference (PMID:34093475)
Member: Verrucosidin biosynthesis cluster protein U2, gene verU2, UniProt A0A1V6NYZ6
  Function: Part of the gene cluster that mediates the biosynthesis of the neurotoxin verrucosidin, a methylated alpha-pyrone polyketide that inhibits oxidative phosphorylation in mitochondria and thereby causes neurological diseases (PubMed:34093475). The carbon backbone of verrucosidin is synthesized by the HR-PKS verA, and further modified by the other verrucodidin cluster enzymes (Probable).
  Evidence for the pathway: curator inference (PMID:34093475)
Member: Verrucosidin biosynthesis cluster protein U3, gene verU3, UniProt A0A1V6NYM5
  Function: Part of the gene cluster that mediates the biosynthesis of the neurotoxin verrucosidin, a methylated alpha-pyrone polyketide that inhibits oxidative phosphorylation in mitochondria and thereby causes neurological diseases (PubMed:34093475). The carbon backbone of verrucosidin is synthesized by the HR-PKS verA, and further modified by the other verrucodidin cluster enzymes (Probable).
  Evidence for the pathway: curator inference (PMID:34093475)
